Pathway figure: Nicotinamide adenine dinucleotide metabolism in the immune response, autoimmunity and inflammageing
Paper: Nicotinamide adenine dinucleotide metabolism in the immune response, autoimmunity and inflammageing. Maria N. Navarro, et al. Br J Pharmacol. 2022 May;179(9):1839-1856. PMC9292562, F2
Automatic matches of the figure's words to Homo sapiens gene names (unchecked): QPRT, NAPRT, VIT, SARM1, CD38, NRK, NAMPT
Automatic matches of the figure's words to Mus musculus gene names (unchecked): Qprt, Naprt, Fk, Vit, Sarm1, Cd38, Nrk, Nampt, nr

Caption: Nicotinamide adenine dinucleotide (NAD+) biosynthetic pathways counteract NAD+ consumption. NAD+biosynthetic and recycling pathways ensure a balanced intracellular NAD+ concentration to elicit its functions. Most of the NAD+ is recycled from intermediates through the salvage pathway, but it can also be synthesised de novo from different dietary sources. The NAD+ salvage pathway recycles the nicotinamide (NAM) generated by NAD+‐consuming enzymes (i.e., SIRTS, PARPs, SARM1, CD38/CD157). NAM is transformed into nicotinamide mononucleotide (NMN) by the nicotinamide phosphoribo‐syltransferase (NAMPT), and NMN is further converted into NAD+ by the action of nicotinamide mononucleotide adenylyl‐transferases (NMNATs). NMN is also derived from dietary nicotinamide riboside (NR) through the action of the nicotinamide riboside kinase (NRK). Dietary nicotinic acid (NA, niacin/vitamin B3) is transformed into NAD+ in the Preiss‐Handler pathway. NA is first converted into nicotinic acid mononucleotide (NAMN) by the nicotinic acid phosphoribosyltransferase (NAPRT), and further transformed into nicotinic acid adenine dinucleotide (NAAD) by NMNATs. Finally, NAAD is converted into NAD+ by the NAD synthase (NADS). In addition, gut microbiota offers an alternative pathway for synthesising NAD+ through the salvage of NA from NAM by using a microbe‐encoded nicotinamidase (PncA). NAD+ can also be obtained de novo from dietary tryptophan (Trp) through the kynurenine pathway. Trp is converted to N‐formylkynurenine (FK) by the rate‐limiting enzymes indoleamine 2,3‐dioxygenase (IDO) or the tryptophan 2,3‐dioxygenase (TDO), and FK is finally converted to 2‐amino‐3‐carboxymuconate semialdehyde (ACMS). ACMS can spontaneously cyclize into quinolinic acid (QA), which is transformed into NAMN by the quinolinate phosphoribosyl transferase (QPRT) and enters the Preiss–Handler pathway
